Organism: Homo sapiens
Source: ICELLNET, functional category of intercellular communication
Parent category: receptor

Members (27):
1. ACKR1, ACKR2, ACKR3, ACKR4, CCR1, CCR10, CCR2, CCR3, CCR4, CCR5, CCR6, CCR7, CCR8, CCR9, CCRL2, CX3CR1, CXADR, CXCR1, CXCR2, CXCR3, CXCR4, CXCR5, CXCR6, FPR2, HRH4, PITPNM3, XCR1

Category: chemokine